# The Aryl-extended Calix[4]Pyrrole (ACP) Family (TC 2.B.148)

Transporter Classification Database family. Class 2: Electrochemical Potential-driven Transporters; subclass 2.B: Nonribosomally synthesized porters.

The Aryl-extended Calix[4]Pyrrole (ACP) Family The binding of charged and neutral polar guests with these macrocyclic receptors in organic solvents and in water. have been described. Escobar et al. 2023 described the applications of calix[4]pyrrole derivatives in the sensing of creatinine, the facilitated transmembrane transport of anions and amino acids, and the monofunctionalization of bis-isonitriles. They explained the use of calix[4]pyrrole receptors as model systems for the quantification of anion-π interactions and the hydrophobic effect. They also discuss the self-assembly of dimeric capsules and unimolecular metallo-cages based on calix[4]pyrrole scaffolds. They comment on their binding properties, as well as on those of bis-calix[4]pyrroles having a fully covalent structure. In molecular recognition, aryl-extended calix[4]pyrroles and their derivatives are considered valuable receptors owing to their ability to interact with a wide variety of electron-rich, neutral, and charged guests. Calix[4]pyrrole scaffolds have also been applied in the development of molecular sensors, ionophores, transmembrane carriers, supramolecular protecting groups and molecular containers, modulating chemical reactivity, among others.